Ortholog: F420H2 dehydrogenase subunit O
KEGG ortholog K22170
Symbol: fpoO
EC: 1.5.98.3

Functional classification:
* KEGG Orthology (KO) > Not Included in Pathway or Brite > Unclassified: metabolism > Enzymes with EC numbers
* Enzymes > 1. Oxidoreductases > 1.5  Acting on the CH-NH group of donors > 1.5.98  With other, known, physiological acceptors > 1.5.98.3  coenzyme F420:methanophenazine dehydrogenase

Cross-references:
* TC: 3.D.9.1

References:
* Baumer S et al. The F420H2 dehydrogenase from Methanosarcina mazei is a Redox-driven proton pump closely related to NADH dehydrogenases. J Biol Chem 275:17968-73 (2000) doi:10.1074/jbc.M000650200
